Ortholog: myxalamid-type polyketide synthase MxaC
KEGG ortholog K16417
Symbol: mxaC

[Pathways]
* Type I polyketide structures (map01052)

[Functional classification]
* KEGG Orthology (KO) > Brite Hierarchies > Protein families: metabolism > Polyketide biosynthesis proteins
* Polyketide biosynthesis proteins > Polyketide synthase (PKS) > PKS-NRPS hybrid > Bacterial type (modular) > Myxalamid hybrid PKS-NRPS

[References]
* Bode HB et al. Mutasynthesis-derived myxalamids and origin of the isobutyryl-CoA starter unit of myxalamid B. Chembiochem 8:2139-44 (2007) doi:10.1002/cbic.200700401
* Silakowski B et al. Novel features in a combined polyketide synthase/non-ribosomal peptide synthetase: the myxalamid biosynthetic gene cluster of the myxobacterium Stigmatella aurantiaca Sga15. Chem Biol 8:59-69 (2001) doi:10.1016/S1074-5521(00)00056-9
